Reaction: hexadecanoyl-CoA (MNXM1106160) [side 1] + H(+) (MNXM1) [side 1] + ADP (MNXM40333) [side 1] + phosphate (MNXM9) [side 1] = hexadecanoyl-CoA (MNXM1106160) [side 2] + ATP (MNXM3) [side 1] + H2O (WATER) [side 1]
Mass and charge balanced. Transport between compartments.
Compounds:
- hexadecanoyl-CoA (MNXM1106160; chebi:57379), C37H62N7O17P3S, charge -4, SMILES CCCCCCCCCCCCCCCC(=O)SCCNC(=O)CCNC(=O)[C@H](O)C(C)(C)COP(=O)([O-])OP(=O)([O-])OC[C@H]1O[C@@H](N2C=NC3=C2N=CN=C3N)[C@H](O)[C@@H]1OP(=O)([O-])[O-]
- H(+) (MNXM1; mnx:PROTON), H, charge 1, SMILES [H+]
- ADP (MNXM40333; chebi:456216), C10H12N5O10P2, charge -3, SMILES NC1=NC=NC2=C1N=CN2[C@@H]1O[C@H](COP(=O)([O-])OP(=O)([O-])[O-])[C@@H](O)[C@H]1O
- phosphate (MNXM9; chebi:43474), HO4P, charge -2, SMILES [H]OP(=O)([O-])[O-]
- ATP (MNXM3; chebi:30616), C10H12N5O13P3, charge -4, SMILES NC1=NC=NC2=C1N=CN2[C@@H]1O[C@H](COP(=O)([O-])OP(=O)([O-])OP(=O)([O-])[O-])[C@@H](O)[C@H]1O
- H2O (WATER; mnx:WATER), H2O, charge 0, SMILES [H]O[H]

The same reaction in each source database:
- BiGG: ADP C10H12N5O10P2 [peroxisome] + H+ [peroxisome] + Phosphate [peroxisome] + Palmitoyl-CoA (n-C16:0CoA) [peroxisome] = Palmitoyl-CoA (n-C16:0CoA) [cytosol] + ATP C10H12N5O13P3 [peroxisome] + H2O H2O [peroxisome]
- ModelSEED: H2O [inside] + ATP [inside] + Palmitoyl-CoA [outside] = ADP [inside] + Phosphate [inside] + H+ [inside] + Palmitoyl-CoA [inside]

Names: Fatty acyl CoA peroxisomal transport via ABC system; fatty acyl-CoA peroxisomal transport via ABC system; FA160COAabcp; fatty acyl-CoA transport via ABC system

Source identifiers: BiGG FA160COAabcp, ModelSEED rxn09849
MetaNetX MNXR190974
